IL5RA
Organism: Homo sapiens
Identifier: Q01344
Protein name: Interleukin-5 receptor subunit alpha

Regulation collected from pathway and interaction resources:
1. IL5 (Interleukin-5) activates IL5RA [BioGRID, CellCall, CellTalkDB, DIP, DLRP, Fantom5, Guide2Pharma, HINT, HPMR, HPRD, InnateDB, IntAct, Kirouac2010, Lit-BM-17, NetPath, Ramilowski2015, SIGNOR, SPIKE, STRING, SignaLink3, UniProt, Wang, connectomeDB2020, iTALK, scConnect; PMID 10880230, 11748263, 1732409, 7721873, 10823900, 1495999, 22153509, 22528658, 7957082, 1833065, 8567620, 23331499]
2. JAK2 (Tyrosine-protein kinase JAK2) acts on IL5RA [HPRD, NetPath, PhosphoPoint, SPIKE; PMID 9516124, 11823534]
3. LYN (Tyrosine-protein kinase Lyn) activates IL5RA [NetPath, SIGNOR, SPIKE, Wang; PMID 11823534, 29029406]
4. JAK1 (Tyrosine-protein kinase JAK1) acts on IL5RA [HPRD, NetPath, PhosphoPoint, SPIKE; PMID 9516124]
5. Signalling regulators without a cited paper, each inhibits IL5RA: CBL, CBLB, CBLC, PTPN6, SOCS1, SOCS2, SOCS3, SOCS4, SOCS5, SOCS7 [Wang]
6. RFX1 (MHC class II regulatory factor RFX1) induces transcription of IL5RA [TRRUST, DoRothEA confidence D; PMID 10330134, 10706293]
7. RFX2 (DNA-binding protein RFX2) induces transcription of IL5RA [GEREDB, TRRUST, DoRothEA confidence D; PMID 10330134, 10706293]
8. RFX3 (Transcription factor RFX3) induces transcription of IL5RA [TRRUST, DoRothEA confidence D; PMID 10330134, 10706293]
9. CREB1 (Cyclic AMP-responsive element-binding protein 1) induces transcription of IL5RA [ExTRI, NTNU.Curated, RegNetwork, TRED, TRRUST, DoRothEA confidence A; PMID 9742933]
10. CREM (cAMP-responsive element modulator) induces transcription of IL5RA [ExTRI, TRRUST, DoRothEA confidence D; PMID 9742933]
11. JUN (Transcription factor Jun) induces transcription of IL5RA [ExTRI, TFactS, TRRD, TRRUST, DoRothEA confidence A; PMID 9742933]
12. TCF3 (Transcription factor E2-alpha) induces transcription of IL5RA [TRRUST, DoRothEA confidence D; PMID 19231596]
13. Transcription factors without a cited paper, each regulates transcription of IL5RA: SPI1 [JASPAR, TFe, DoRothEA confidence A]
14. Binding partners, no direction known: CSF2RB [HINT, HPRD, InnateDB, Lit-BM-17, NetPath, SPIKE, Wang; PMID 1495999, 9516124, 16556602, 1833065]; DNM2 [NetPath, SPIKE, Wang; PMID 16556602]; IL5RA [HINT, NetPath; PMID 10823900, 22153509, 11498591, 11823534, 16556602, 1833065, 9516124]; SDCBP [ELM, HINT, HPRD, LMPID, Lit-BM-17, NetPath; PMID 11498591, 12842047]; UNC119 [HPRD, Lit-BM-17, NetPath, SPIKE, Wang; PMID 12496276]

Intercellular roles and location: cell surface, extracellular, intracellular, plasma membrane transmembrane, receptor, transmembrane, transmembrane predicted
NetPath pathways: Interleukin-5 (IL-5)
SignaLink pathways: JAK/STAT